Protein: RSP5
Species: Saccharomyces cerevisiae S288C
Database: Gene Ontology annotations (SGD)
Regulator gene: S000000927, NEDD4 family E3 ubiquitin-protein ligase

Targets (8):
- STE4 (S000005738), G protein subunit beta: target of ubiquitin-protein transferase activity, direct assay, PMID 21685393; target of ubiquitin-protein transferase activity, mutant phenotype, PMID 21685393
- BSD2 (S000000494), Bsd2p: target of ubiquitin-protein transferase activity, direct assay, PMID 23443663
- SIZ1 (S000002817), SUMO ligase SIZ1: target of ubiquitin-protein transferase activity, direct assay, PMID 23443663
- NFI1 (S000005682), SUMO ligase NFI1: target of ubiquitin-protein transferase activity, direct assay, PMID 23443663
- SEM1 (S000007235), proteasome regulatory particle lid subunit SEM1: target of ubiquitin-protein transferase activity, direct assay, PMID 27694912; target of ubiquitin-protein transferase activity, mutant phenotype, PMID 27694912
- RPO21 (S000002299), DNA-directed RNA polymerase II core subunit RPO21: target of ubiquitin-protein transferase activity, direct assay, PMID 9108033
- RPO21 (P04050), DNA-directed RNA polymerase II core subunit RPO21: target of ubiquitin protein ligase activity, direct assay, PMID 19920177
- RPS3 (P05750), 40S ribosomal protein uS3 RPS3: target of ubiquitin protein ligase activity, direct assay, during or as part of protein K63-linked ubiquitination, nonfunctional rRNA decay, PMID 30893611
